Source: MetaCyc pathway diagram

Processes:
1. quercetin + H+ + NADPH + O2 => NADP+ + H2O + quercetagetin
   catalysed by: flavonol 6-hydroxylase (inhibited by ketoconazole, CO, tetcyclacis); flavonol 6-hydroxylase (needs or is activated by EDTA) (inhibited by tetcyclacis, p-hydroxymercuribenzoate, CO, ketoconazole); flavonol 6-hydroxylase (inhibited by CO)
2. quercetagetin + SAM => SAH + patuletin + H+
   catalysed by: flavonol 6-O-methyltransferase; phenylpropanoid/flavonoid O-methyltransferase (needs or is activated by Mg2+, Co2+, Zn2+, Ca2+) (inhibited by Cu2+)
3. SAM + patuletin => SAH + eupatolitin + H+
   catalysed by: flavonol 7-O-methyltransferase
4. eupatolitin + UDP-α-D-glucose => UDP + eupatolitin 3-glucoside
   catalysed by: flavonol 3-O-glucosyltransferase
5. eupatolitin + UDP-β-L-rhamnose => UDP + eupatolin
6. quercetagetin + UDP-α-D-glucose => quercetagetin 7-O-glucoside + UDP + H+
   catalysed by: flavonol 7O-glucosyltransferase
7. SAM + quercetagetin 7-O-glucoside => patulitrin + SAH + H+
8. patuletin + UDP-α-D-glucose => patulitrin + UDP + H+
   catalysed by: flavonol 7O-glucosyltransferase
9. UDP-α-D-glucose + quercetin => UDP + quercetin 7-O-glucoside + H+
   catalysed by: quercetin-O-glucosyltransferase; flavonol 7O-glucosyltransferase; flavonol 7-O-glucosyltransferase / abscisic acid glucosyltransferase; flavonol 7-O-glucosyltransferase (needs or is activated by potassium cyanide, Mg2+, Ca2+) (inhibited by Fe2+, p-hydroxymercuribenzoate, N-ethylmaleimide, Cu2+, Hg2+, Co2+); flavonol 3-O-glucosyltransferase
10. SAM + quercetin => rhamnetin + SAH
   catalysed by: flavonol 7/4'-methyltransferase; flavonol 7-O-methyltransferase

The pathway described above is: eupatolitin 3-O-glucoside biosynthesis

Identifier: PWY-7157
